FGF2 (Homo sapiens): relations recorded in Comparative Toxicogenomics Database (part 1 of 2)
Pathway Commons computed the links between genes from records about chemicals. Many just mean that two genes share a chemical or a treatment in the cited papers.

FGF2 changes the state of AKT1 [PMID 1374684, 1381348, 2466336, 2833705, 7543144, 7624799 and 115 more]; FGFR1 [PMID 1379698, 1656221, 8622701, 9139660, 11294897, 14613973 and 1 more]; FN1; ITGAV [PMID 12750158, 16418218]; ITGB3 [PMID 12750158, 16418218]; MAPK1 [PMID 1330321, 7898932, 7992057, 8223433, 8226933, 8248196 and 68 more]; MAPK14; MAPK3 [PMID 1330321, 7898932, 7992057, 8223433, 8226933, 8248196 and 68 more]; NFKB1; RB1; RELA.
FGF2 controls expression of A2M [PMID 34480604]; AAAS [PMID 37664457]; AARS1 [PMID 37664457]; AARSD1 [PMID 37664457]; AASS [PMID 37664457]; ABCC1 [PMID 34480604]; ABCE1 [PMID 37664457]; ABCF1 [PMID 37664457]; ABI2 [PMID 37664457]; ABRACL [PMID 37664457]; ACAA2 [PMID 37664457]; ACACA [PMID 37664457]; ACAD9 [PMID 37664457]; ACADM [PMID 37664457]; ACADVL [PMID 37664457]; ACAT2 [PMID 37664457]; ACBD7 [PMID 37664457]; ACLY [PMID 37664457]; ACP1 [PMID 37664457]; ACP2 [PMID 37664457]; ACSL3 [PMID 37664457]; ACSL5 [PMID 34480604]; ACTN1 [PMID 37664457]; ACTN2 [PMID 34480604]; ACTN4 [PMID 37664457].
FGF2 controls expression of ACTR1A [PMID 37664457]; ADAR [PMID 37664457]; ADH5 [PMID 37664457]; ADNP [PMID 37664457]; ADRM1 [PMID 37664457]; ADSL [PMID 37664457]; ADSS2 [PMID 37664457]; AFG3L2 [PMID 37664457]; AFP [PMID 34480604]; AGK [PMID 37664457]; AGO1 [PMID 37664457]; AGRN [PMID 37664457]; AHCY [PMID 37664457]; AHCYL2 [PMID 37664457]; AHNAK2 [PMID 37664457]; AHSA1 [PMID 37664457]; AIDA [PMID 37664457]; AIF1L [PMID 37664457]; AIMP2 [PMID 37664457]; AK3 [PMID 37664457]; AK4 [PMID 37664457]; AKAP12 [PMID 37664457]; ALDH16A1 [PMID 37664457]; ALDH18A1 [PMID 37664457]; ALDH4A1 [PMID 37664457].
FGF2 controls expression of ALDH6A1 [PMID 37664457]; ALDH7A1 [PMID 37664457]; ALDH9A1 [PMID 37664457]; ALDOA [PMID 34480604, 37664457]; ALDOC [PMID 37664457]; AMHR2 [PMID 34480604]; ANKFY1 [PMID 37664457]; ANKS1A [PMID 37664457]; ANP32B [PMID 37664457]; ANP32E [PMID 37664457]; ANXA1 [PMID 34480604, 37664457]; ANXA3 [PMID 37664457]; ANXA5 [PMID 37664457]; AP1G1 [PMID 37664457]; AP3M1 [PMID 37664457]; AP3S1 [PMID 37664457]; APMAP [PMID 37664457]; APOA1 [PMID 34480604]; APP [PMID 37664457]; APRT [PMID 37664457]; ARAP1 [PMID 37664457]; ARF5 [PMID 37664457]; ARFGAP2 [PMID 37664457]; ARFIP1 [PMID 37664457]; ARG2 [PMID 37664457].
FGF2 controls expression of ARGLU1 [PMID 37664457]; ARHGAP1 [PMID 37664457]; ARHGAP35 [PMID 37664457]; ARHGDIA [PMID 37664457]; ARID3B [PMID 37664457]; ARIH1 [PMID 37664457]; ARL3 [PMID 37664457]; ARL6IP5 [PMID 37664457]; ARL8B [PMID 37664457]; ARMC6 [PMID 37664457]; ARMCX3 [PMID 37664457]; ARPC1A [PMID 37664457]; ARPC1B [PMID 37664457]; ARPC5 [PMID 37664457]; ARSB [PMID 37664457]; ASCL1 [PMID 34480604]; ASMTL [PMID 37664457]; ASNS [PMID 37664457]; ASRGL1 [PMID 37664457]; ASS1 [PMID 37664457]; ATAD3A [PMID 37664457]; ATAT1 [PMID 37664457]; ATIC [PMID 37664457]; ATL2 [PMID 37664457]; ATP1B3 [PMID 37664457].
FGF2 controls expression of ATP6V1C1 [PMID 37664457]; ATP6V1H [PMID 37664457]; ATXN10 [PMID 37664457]; ATXN2L [PMID 37664457]; BAIAP2 [PMID 37664457]; BASP1 [PMID 37664457]; BCAP31 [PMID 37664457]; BCAS2 [PMID 37664457]; BCKDHA [PMID 37664457]; BDH2 [PMID 37664457]; BLMH [PMID 37664457]; BMP5 [PMID 34480604]; BOLA2 [PMID 37664457]; BOP1 [PMID 37664457]; BPTF [PMID 37664457]; BRCC3 [PMID 37664457]; BRD4 [PMID 37664457]; BRIX1 [PMID 37664457]; BRK1 [PMID 37664457]; BSG [PMID 37664457]; BTBD17 [PMID 37664457]; BTF3 [PMID 37664457]; BYSL [PMID 37664457]; C1QBP [PMID 37664457]; CACYBP [PMID 37664457].
FGF2 controls expression of CAD [PMID 37664457]; CADM1 [PMID 37664457]; CALR [PMID 37664457]; CAMK2B [PMID 34480604]; CAND1 [PMID 37664457]; CANX [PMID 37664457]; CAP1 [PMID 37664457]; CAP2 [PMID 37664457]; CAPG [PMID 37664457]; CAPN1 [PMID 37664457]; CAPN2 [PMID 37664457]; CAPRIN1 [PMID 37664457]; CAPZA1 [PMID 37664457]; CAPZB [PMID 37664457]; CARM1 [PMID 37664457]; CARS1 [PMID 37664457]; CASK [PMID 37664457]; CASP3 [PMID 37664457]; CBR1 [PMID 37664457]; CBS [PMID 37664457]; CBX1 [PMID 37664457]; CBX5 [PMID 37664457]; CCAR2 [PMID 37664457]; CCDC47 [PMID 37664457]; CCDC6 [PMID 37664457].
FGF2 controls expression of CCDC86 [PMID 37664457]; CCNB1 [PMID 37664457]; CCND1; CCT2 [PMID 37664457]; CCT4 [PMID 37664457]; CD276 [PMID 37664457]; CD2AP [PMID 37664457]; CD2BP2 [PMID 37664457]; CD44; CD59 [PMID 37664457]; CD99 [PMID 37664457]; CDC20 [PMID 34480604]; CDC37 [PMID 37664457]; CDC42 [PMID 37664457]; CDH1 [PMID 37664457]; CDH10 [PMID 34480604]; CDK2 [PMID 37664457]; CEACAM6 [PMID 34480604]; CEBPZ [PMID 37664457]; CELF1 [PMID 37664457]; CELF2 [PMID 37664457]; CEMIP2 [PMID 37664457]; CENPV [PMID 37664457]; CFL1 [PMID 37664457]; CGN [PMID 37664457].
FGF2 controls expression of CGNL1 [PMID 37664457]; CHD4 [PMID 37664457]; CHMP1A [PMID 37664457]; CHMP4A [PMID 37664457]; CHMP4B [PMID 37664457]; CHORDC1 [PMID 37664457]; CHTOP [PMID 37664457]; CIDEC [PMID 34480604]; CIRBP [PMID 37664457]; CKAP4 [PMID 37664457]; CLASP1 [PMID 37664457]; CLIC1 [PMID 37664457]; CLIC4 [PMID 37664457]; CLINT1 [PMID 37664457]; CLNS1A [PMID 37664457]; CLPX [PMID 37664457]; CLTB [PMID 37664457]; CLUH [PMID 37664457]; CMPK1 [PMID 37664457]; CNN2 [PMID 37664457]; CNP [PMID 37664457]; CNPY2 [PMID 37664457]; CNTFR [PMID 37664457]; COL3A1 [PMID 34480604]; COPG1 [PMID 37664457].
FGF2 controls expression of COPS2 [PMID 37664457]; COPS3 [PMID 37664457]; COPS4 [PMID 37664457]; COPS5 [PMID 37664457]; COPS6 [PMID 37664457]; COPS7B [PMID 37664457]; COTL1 [PMID 37664457]; COX4I1 [PMID 37664457]; COX5A [PMID 37664457]; COX5B [PMID 37664457]; COX6C [PMID 37664457]; COX7A2 [PMID 37664457]; CPNE1 [PMID 37664457]; CPSF7 [PMID 37664457]; CPT2 [PMID 37664457]; CPVL [PMID 37664457]; CRABP1 [PMID 37664457]; CRABP2 [PMID 37664457]; CRB2 [PMID 37664457]; CRK [PMID 37664457]; CRKL [PMID 37664457]; CRMP1 [PMID 37664457]; CRYAB [PMID 34480604]; CRYZ [PMID 37664457]; CRYZL1 [PMID 37664457].
FGF2 controls expression of CSDE1 [PMID 37664457]; CSRP2 [PMID 37664457]; CTBP1 [PMID 37664457]; CTNNB1 [PMID 37664457]; CTNNBL1 [PMID 37664457]; CTSB [PMID 37664457]; CTSC [PMID 37664457]; CTTN [PMID 37664457]; CUL2 [PMID 37664457]; CUL3 [PMID 37664457]; CYB5A [PMID 37664457]; CYB5R3 [PMID 37664457]; CYCS [PMID 37664457]; CYFIP1 [PMID 37664457]; CYP24A1 [PMID 34480604]; CYP26B1 [PMID 34480604]; CYP2S1 [PMID 37664457]; CYP3A5 [PMID 34480604]; CZIB [PMID 37664457]; DAD1 [PMID 37664457]; DAP3 [PMID 37664457]; DAZAP1 [PMID 37664457]; DBI [PMID 37664457]; DBNL [PMID 37664457]; DCAF7 [PMID 37664457].
FGF2 controls expression of DCC [PMID 34480604]; DCN [PMID 34480604]; DCPS [PMID 37664457]; DCTN1 [PMID 37664457]; DCTN2 [PMID 37664457]; DCTN4 [PMID 37664457]; DCUN1D1 [PMID 37664457]; DCX [PMID 34480604, 37664457]; DCXR [PMID 37664457]; DDAH1 [PMID 37664457]; DDAH2 [PMID 37664457]; DDOST [PMID 37664457]; DDX1 [PMID 37664457]; DDX17 [PMID 37664457]; DDX18 [PMID 37664457]; DDX20 [PMID 37664457]; DDX21 [PMID 37664457]; DDX27 [PMID 37664457]; DDX39A [PMID 37664457]; DDX46 [PMID 37664457]; DDX47 [PMID 37664457]; DDX54 [PMID 37664457]; DECR1 [PMID 37664457]; DENR [PMID 37664457]; DERA [PMID 37664457].
FGF2 controls expression of DHCR24 [PMID 37664457]; DHRS9 [PMID 34480604]; DHX36 [PMID 37664457]; DIDO1 [PMID 37664457]; DIS3 [PMID 37664457]; DKC1 [PMID 37664457]; DLAT [PMID 37664457]; DNAH1 [PMID 37664457]; DNAJB1 [PMID 34480604, 37664457]; DNAJC3 [PMID 37664457]; DNAJC9 [PMID 37664457]; DNMT1 [PMID 37664457]; DNMT3A [PMID 37664457]; DNMT3B [PMID 37664457]; DNPH1 [PMID 37664457]; DNTTIP2 [PMID 37664457]; DOCK7 [PMID 37664457]; DPPA4 [PMID 37664457]; DPYSL2 [PMID 37664457]; DPYSL4 [PMID 37664457]; DPYSL5 [PMID 37664457]; DR1 [PMID 37664457]; DRAP1 [PMID 37664457]; DRG1 [PMID 37664457]; DSG2 [PMID 37664457].
FGF2 controls expression of DTD1 [PMID 37664457]; DTYMK [PMID 37664457]; DUT [PMID 37664457]; DYNC1H1 [PMID 37664457]; DYNC1I2 [PMID 37664457]; DYNC1LI1 [PMID 37664457]; DYNC1LI2 [PMID 37664457]; DYNLL2 [PMID 37664457]; DYNLT1 [PMID 37664457]; EBF1 [PMID 34480604]; EBF3 [PMID 34480604]; EBNA1BP2 [PMID 37664457]; EBP [PMID 37664457]; ECHS1 [PMID 37664457]; ECI1 [PMID 37664457]; ECPAS [PMID 37664457]; ECSCR [PMID 34480604]; EEF1B2 [PMID 37664457]; EEF1E1 [PMID 37664457]; EEF2 [PMID 37664457]; EFNB1 [PMID 37664457]; EGLN3 [PMID 34480604]; EHD1 [PMID 37664457]; EHD4 [PMID 37664457]; EHMT2 [PMID 37664457].
FGF2 controls expression of EIF2A [PMID 37664457]; EIF2B1 [PMID 37664457]; EIF2S1 [PMID 37664457]; EIF2S2 [PMID 37664457]; EIF3A [PMID 37664457]; EIF3B [PMID 37664457]; EIF3D [PMID 37664457]; EIF3E [PMID 37664457]; EIF3F [PMID 37664457]; EIF3G [PMID 37664457]; EIF3H [PMID 37664457]; EIF3I [PMID 37664457]; EIF3K [PMID 37664457]; EIF3L [PMID 37664457]; EIF3M [PMID 37664457]; EIF4A1 [PMID 37664457]; EIF4B [PMID 37664457]; EIF4H [PMID 37664457]; EIF5B [PMID 37664457]; ELAC2 [PMID 37664457]; ELAVL1 [PMID 37664457]; ELAVL3 [PMID 34480604]; ELAVL4 [PMID 34480604]; EMC1 [PMID 37664457]; EMD [PMID 37664457].
FGF2 controls expression of EMG1 [PMID 37664457]; EMX2 [PMID 34480604]; ENO1 [PMID 37664457]; ENO2 [PMID 29698629]; EPB41 [PMID 37664457]; EPB41L2 [PMID 37664457]; EPCAM [PMID 37664457]; EPHX1 [PMID 37664457]; EPM2AIP1 [PMID 37664457]; EPPK1 [PMID 37664457]; EPRS1 [PMID 37664457]; ERLIN2 [PMID 37664457]; ERP29 [PMID 37664457]; ESD [PMID 37664457]; ESRG [PMID 34480604]; ESRP1 [PMID 37664457]; ETF1 [PMID 37664457]; ETFA [PMID 37664457]; EXOC4 [PMID 37664457]; EXOSC5 [PMID 37664457]; EXOSC8 [PMID 37664457]; EXOSC9 [PMID 37664457]; EZR [PMID 37664457]; F11R [PMID 37664457]; FABP1 [PMID 34480604].
FGF2 controls expression of FABP7 [PMID 37664457]; FADS2 [PMID 37664457]; FAF2 [PMID 37664457]; FAH [PMID 34480604]; FAM3C [PMID 37664457]; FAM98B [PMID 37664457]; FAR1 [PMID 37664457]; FARP1 [PMID 37664457]; FASN [PMID 37664457]; FAU [PMID 37664457]; FBL [PMID 37664457]; FBLIM1 [PMID 37664457]; FBN1 [PMID 37664457]; FBN2 [PMID 37664457]; FBXO32 [PMID 34480604]; FDFT1 [PMID 37664457]; FDPS [PMID 37664457]; FDXR [PMID 37664457]; FGB [PMID 34480604]; FGF7 [PMID 34480604]; FGFBP3 [PMID 37664457]; FGG [PMID 34480604]; FH [PMID 37664457]; FIP1L1 [PMID 37664457]; FKBP10 [PMID 37664457].
FGF2 controls expression of FKBP4 [PMID 37664457]; FKBP5 [PMID 37664457]; FKBP8 [PMID 37664457]; FLNA [PMID 37664457]; FLNB [PMID 37664457]; FLNC [PMID 37664457]; FLOT1 [PMID 37664457]; FLOT2 [PMID 37664457]; FLRT3 [PMID 34480604]; FLT1 [PMID 34480604]; FN3KRP [PMID 37664457]; FOS; FOXD3 [PMID 34480604]; FOXG1 [PMID 34480604]; FSCN1 [PMID 37664457]; FTSJ3 [PMID 37664457]; FUBP1 [PMID 37664457]; FXR1 [PMID 37664457]; G3BP1 [PMID 37664457]; G3BP2 [PMID 37664457]; GAA [PMID 37664457]; GAD1 [PMID 32733202]; GADD45A [PMID 34480604]; GALNT7 [PMID 37664457]; GAMT [PMID 37664457].
FGF2 controls expression of GANAB [PMID 37664457]; GAP43 [PMID 37664457]; GAR1 [PMID 37664457]; GARS1 [PMID 37664457]; GART [PMID 37664457]; GATA6 [PMID 34480604]; GATAD2B [PMID 37664457]; GCLC [PMID 34480604]; GCLM [PMID 34480604]; GCN1 [PMID 37664457]; GDAP1 [PMID 37664457]; GDI1 [PMID 37664457]; GFM1 [PMID 37664457]; GFPT1 [PMID 37664457]; GFUS [PMID 37664457]; GJA1 [PMID 37664457]; GLO1 [PMID 37664457]; GLOD4 [PMID 37664457]; GLRX3 [PMID 37664457]; GLS [PMID 37664457]; GLUL [PMID 37664457]; GNAO1 [PMID 37664457]; GNB1 [PMID 37664457]; GNB2 [PMID 37664457]; GNG2 [PMID 37664457].
FGF2 controls expression of GNL1 [PMID 37664457]; GNL2 [PMID 37664457]; GNL3 [PMID 37664457]; GNS [PMID 37664457]; GOLM1 [PMID 37664457]; GPC1 [PMID 37664457]; GPC2 [PMID 37664457]; GPC4 [PMID 37664457]; GPD2 [PMID 37664457]; GPHN [PMID 37664457]; GPI [PMID 37664457]; GPR183 [PMID 34480604]; GPS1 [PMID 37664457]; GPX2 [PMID 34480604]; GPX4 [PMID 37664457]; GPX8 [PMID 37664457]; GRHPR [PMID 37664457]; GRIA2 [PMID 34480604]; GRIA3 [PMID 34480604]; GRN [PMID 37664457]; GRPEL1 [PMID 37664457]; GRSF1 [PMID 37664457]; GSK3B [PMID 37664457]; GSS [PMID 37664457]; GSTA1 [PMID 34480604].
FGF2 controls expression of GSTA2 [PMID 34480604]; GSTM2 [PMID 37664457]; GSTM3 [PMID 37664457]; GSTO1 [PMID 34480604, 37664457]; GSTP1 [PMID 34480604]; GTF3C5 [PMID 37664457]; GTPBP4 [PMID 37664457]; GUCY1A1 [PMID 34480604]; GUK1 [PMID 37664457]; GULP1 [PMID 37664457]; H1-10 [PMID 37664457]; H1-5 [PMID 37664457]; H2BC14 [PMID 34480604]; HACD3 [PMID 37664457]; HADH [PMID 37664457]; HAND2 [PMID 34480604]; HAVCR1 [PMID 34480604]; HCCS [PMID 37664457]; HDDC2 [PMID 37664457]; HDGF [PMID 37664457]; HDGFL2 [PMID 37664457]; HDLBP [PMID 37664457]; HECTD1 [PMID 37664457]; HELLS [PMID 37664457]; HES5 [PMID 34480604].
FGF2 controls expression of HEXA [PMID 37664457]; HEXB [PMID 37664457]; HIBADH [PMID 37664457]; HIBCH [PMID 37664457]; HIF1A; HINT1 [PMID 37664457]; HINT2 [PMID 37664457]; HIP1 [PMID 37664457]; HLA-C [PMID 37664457]; HM13 [PMID 37664457]; HMGA1 [PMID 37664457]; HMGA2 [PMID 37664457]; HMGB2 [PMID 37664457]; HMGCS2 [PMID 34480604]; HMGN3 [PMID 37664457]; HMOX1 [PMID 34480604]; HNRNPA0 [PMID 37664457]; HNRNPA3 [PMID 37664457]; HNRNPAB [PMID 37664457]; HNRNPD [PMID 37664457]; HNRNPDL [PMID 37664457]; HNRNPF [PMID 37664457]; HNRNPH1 [PMID 37664457]; HNRNPH2 [PMID 37664457]; HNRNPH3 [PMID 37664457].
FGF2 controls expression of HNRNPK [PMID 37664457]; HNRNPLL [PMID 37664457]; HNRNPR [PMID 37664457]; HNRNPUL1 [PMID 37664457]; HNRNPUL2 [PMID 37664457]; HOMER3 [PMID 37664457]; HOXA1 [PMID 34480604]; HOXA2 [PMID 34480604]; HOXA5 [PMID 34480604]; HOXB3 [PMID 34480604]; HOXD4 [PMID 34480604]; HPRT1 [PMID 37664457]; HSD17B10 [PMID 37664457]; HSD17B12 [PMID 37664457]; HSD17B4 [PMID 37664457]; HSD3B1 [PMID 34480604]; HSDL1 [PMID 37664457]; HSPA2 [PMID 37664457]; HSPA4 [PMID 37664457]; HSPA5 [PMID 37664457]; HSPA8 [PMID 37664457]; HSPA9 [PMID 37664457]; HSPD1 [PMID 37664457]; HSPE1 [PMID 37664457]; HSPH1 [PMID 37664457].
FGF2 controls expression of HTATSF1 [PMID 37664457]; HUWE1 [PMID 37664457]; IARS1 [PMID 37664457]; IDE [PMID 37664457]; IDH2 [PMID 37664457]; IFI44 [PMID 34480604]; IFT27 [PMID 37664457]; IGF2BP2 [PMID 37664457]; IGFBP7 [PMID 34480604]; IL1R1 [PMID 34480604]; ILVBL [PMID 37664457]; IMPA1 [PMID 37664457]; IMPDH2 [PMID 37664457]; INA [PMID 37664457]; IPO4 [PMID 37664457]; IPO7 [PMID 37664457]; IPO9 [PMID 37664457]; IQGAP1 [PMID 37664457]; IRGQ [PMID 37664457]; ISL1 [PMID 34480604]; ISOC1 [PMID 37664457]; IST1 [PMID 37664457]; ISYNA1 [PMID 37664457]; ITGA2 [PMID 37664457]; ITGAV.
FGF2 controls expression of ITGB3; IWS1 [PMID 37664457]; JPT2 [PMID 37664457]; JUP [PMID 37664457]; KARS1 [PMID 37664457]; KHSRP [PMID 37664457]; KIF11 [PMID 37664457]; KIF21A [PMID 37664457]; KIF5B [PMID 37664457]; KNOP1 [PMID 37664457]; KPNA2 [PMID 37664457]; KRT6A [PMID 34480604]; KYAT3 [PMID 37664457]; L1TD1 [PMID 37664457]; LAMP2 [PMID 37664457]; LAMTOR2 [PMID 37664457]; LAMTOR5 [PMID 37664457]; LANCL1 [PMID 37664457]; LAP3 [PMID 37664457]; LARS1 [PMID 37664457]; LAS1L [PMID 37664457]; LASP1 [PMID 37664457]; LBR [PMID 37664457]; LCK [PMID 34480604]; LEF1 [PMID 34480604].
FGF2 controls expression of LEO1 [PMID 37664457]; LFNG [PMID 37664457]; LIMA1 [PMID 37664457]; LIN28A [PMID 37664457]; LIN28B [PMID 37664457]; LLGL1 [PMID 37664457]; LMAN1 [PMID 37664457]; LMNA [PMID 37664457]; LMNB1 [PMID 37664457]; LONP1 [PMID 37664457]; LPCAT1 [PMID 37664457]; LRPAP1 [PMID 37664457]; LRPPRC [PMID 37664457]; LRRC40 [PMID 37664457]; LRRC59 [PMID 37664457]; LRRFIP1 [PMID 37664457]; LSM2 [PMID 37664457]; LSM4 [PMID 37664457]; LSM7 [PMID 37664457]; LSM8 [PMID 37664457]; LSR [PMID 37664457]; LTA4H [PMID 37664457]; LUC7L2 [PMID 37664457]; LUC7L3 [PMID 37664457]; LUM [PMID 34480604].
FGF2 controls expression of LYAR [PMID 37664457]; LZTFL1 [PMID 37664457]; MACROH2A1 [PMID 37664457]; MACROH2A2 [PMID 37664457]; MAFG [PMID 34480604]; MAN2A1 [PMID 37664457]; MAN2B1 [PMID 37664457]; MANF [PMID 37664457]; MAP1B [PMID 37664457]; MAP2 [PMID 29698629, 32733202, 37664457]; MAP2K2 [PMID 37664457]; MAP4 [PMID 37664457]; MAPK1 [PMID 37664457]; MAPK8IP3 [PMID 37664457]; MAPRE2 [PMID 37664457]; MARCKS [PMID 37664457]; MARCKSL1 [PMID 37664457]; MARS1 [PMID 37664457]; MAT2B [PMID 37664457]; MCM3 [PMID 37664457]; MCU [PMID 37664457]; MDH2 [PMID 37664457]; MDK [PMID 37664457]; MDN1 [PMID 37664457]; MESD [PMID 37664457].
FGF2 controls expression of METAP1 [PMID 37664457]; METAP2 [PMID 37664457]; MEX3A [PMID 37664457]; MFAP1 [PMID 37664457]; MFAP2 [PMID 37664457]; MFGE8 [PMID 37664457]; MGST1 [PMID 37664457]; MIA3 [PMID 37664457]; MINPP1 [PMID 37664457]; MIX23 [PMID 37664457]; MLIP [PMID 34480604]; MMP1 [PMID 34480604]; MMP2; MOGS [PMID 37664457]; MOV10 [PMID 37664457]; MPZL1 [PMID 34480604]; MRE11 [PMID 37664457]; MRPL11 [PMID 37664457]; MRPL12 [PMID 37664457]; MRPL19 [PMID 37664457]; MRPL37 [PMID 37664457]; MRPL39 [PMID 37664457]; MRPL44 [PMID 37664457]; MRPL49 [PMID 37664457]; MRPS17 [PMID 37664457].
FGF2 controls expression of MRPS18B [PMID 37664457]; MRPS27 [PMID 37664457]; MRPS28 [PMID 37664457]; MRPS7 [PMID 37664457]; MRTO4 [PMID 37664457]; MSI1 [PMID 37664457]; MSN [PMID 37664457]; MTA1 [PMID 37664457]; MTA2 [PMID 37664457]; MTA3 [PMID 37664457]; MTAP [PMID 37664457]; MTCH2 [PMID 37664457]; MTHFD1 [PMID 37664457]; MTHFD1L [PMID 37664457]; MTHFD2 [PMID 37664457]; MTPN [PMID 37664457]; MTREX [PMID 37664457]; MYADM [PMID 37664457]; MYBBP1A [PMID 37664457]; MYCBP [PMID 37664457]; MYEF2 [PMID 37664457]; MYG1 [PMID 37664457]; MYL6 [PMID 37664457]; MYL9 [PMID 37664457]; MYO6 [PMID 37664457].
FGF2 controls expression of NAA15 [PMID 37664457]; NAP1L1 [PMID 37664457]; NAP1L4 [PMID 37664457]; NAPA [PMID 37664457]; NARS1 [PMID 37664457]; NASP [PMID 37664457]; NAT10 [PMID 37664457]; NAV1 [PMID 37664457]; NAXE [PMID 37664457]; NCALD [PMID 37664457]; NCAM1 [PMID 37664457]; NCKAP1 [PMID 37664457]; NCL [PMID 37664457]; NCLN [PMID 37664457]; NCOA5 [PMID 37664457]; NCSTN [PMID 37664457]; NDC80 [PMID 37664457]; NDUFA4 [PMID 37664457]; NDUFAB1 [PMID 37664457]; NDUFAF2 [PMID 37664457]; NEFL [PMID 29698629]; NEFM [PMID 29698629, 37664457]; NEK9 [PMID 37664457]; NELFB [PMID 37664457]; NELFCD [PMID 37664457].
FGF2 controls expression of NELFE [PMID 37664457]; NES [PMID 37664457]; NEUROG2 [PMID 34480604]; NGDN [PMID 37664457]; NHERF1 [PMID 37664457]; NHP2 [PMID 37664457]; NIFK [PMID 37664457]; NIPSNAP1 [PMID 37664457]; NIT2 [PMID 37664457]; NLE1 [PMID 37664457]; NLN [PMID 37664457]; NME1 [PMID 37664457]; NNT [PMID 37664457]; NOC2L [PMID 37664457]; NOL11 [PMID 37664457]; NOL6 [PMID 37664457]; NOLC1 [PMID 37664457]; NOMO1 [PMID 37664457]; NONO [PMID 37664457]; NOP16 [PMID 37664457]; NOP2 [PMID 37664457]; NOP56 [PMID 37664457]; NOP58 [PMID 37664457]; NOSIP [PMID 37664457]; NOVA1 [PMID 37664457].
FGF2 controls expression of NOVA2 [PMID 37664457]; NPC2 [PMID 37664457]; NPM1 [PMID 37664457]; NPM3 [PMID 37664457]; NPTN [PMID 37664457]; NQO1 [PMID 34480604]; NR2F1 [PMID 34480604]; NR2F2 [PMID 34480604]; NRAS [PMID 37664457]; NRBP1 [PMID 37664457]; NRDC [PMID 37664457]; NRP1; NSF [PMID 37664457]; NSFL1C [PMID 37664457]; NSUN2 [PMID 37664457]; NT5C2 [PMID 37664457]; NT5DC1 [PMID 37664457]; NTMT1 [PMID 37664457]; NUBP1 [PMID 37664457]; NUCB1 [PMID 37664457]; NUCKS1 [PMID 37664457]; NUDC [PMID 37664457]; NUDCD1 [PMID 37664457]; NUDCD2 [PMID 37664457]; NUDT11 [PMID 37664457].
FGF2 controls expression of NUFIP2 [PMID 37664457]; NUMA1 [PMID 37664457]; NUP153 [PMID 37664457]; NUP155 [PMID 37664457]; NUP160 [PMID 37664457]; NUP210 [PMID 37664457]; NUP35 [PMID 37664457]; NUP62 [PMID 37664457]; NUP93 [PMID 37664457]; NUTF2 [PMID 37664457]; NXN [PMID 37664457]; OAT [PMID 37664457]; OCIAD1 [PMID 37664457]; OGA [PMID 37664457]; OLA1 [PMID 37664457]; OLIG2 [PMID 34480604]; OPA1 [PMID 37664457]; OSBPL8 [PMID 37664457]; OTUB1 [PMID 37664457]; OXSR1 [PMID 37664457]; P3H1 [PMID 37664457]; P4HA1 [PMID 37664457]; PAFAH1B1 [PMID 37664457]; PAFAH1B2 [PMID 37664457]; PAFAH1B3 [PMID 37664457].
FGF2 controls expression of PAIP1 [PMID 37664457]; PAK1 [PMID 37664457]; PAK2 [PMID 37664457]; PALLD [PMID 37664457]; PANK4 [PMID 37664457]; PAWR [PMID 37664457]; PAX6 [PMID 32733202]; PBRM1 [PMID 37664457]; PCCA [PMID 37664457]; PCMT1 [PMID 37664457]; PCNA [PMID 37664457]; PCYOX1 [PMID 37664457]; PDCD11 [PMID 37664457]; PDCD4 [PMID 37664457]; PDCD5 [PMID 37664457]; PDCD6 [PMID 37664457]; PDCD6IP [PMID 37664457]; PDCL3 [PMID 37664457]; PDE1A [PMID 34480604]; PDIA4 [PMID 37664457]; PDLIM1 [PMID 37664457]; PDPR [PMID 37664457]; PDS5A [PMID 37664457]; PEA15 [PMID 37664457]; PELP1 [PMID 37664457].
FGF2 controls expression of PEPD [PMID 37664457]; PES1 [PMID 37664457]; PFAS [PMID 37664457]; PFDN1 [PMID 37664457]; PFDN2 [PMID 37664457]; PFDN5 [PMID 37664457]; PFKL [PMID 37664457]; PFKM [PMID 37664457]; PFKP [PMID 37664457]; PFN2 [PMID 37664457]; PGAM5 [PMID 37664457]; PGD [PMID 37664457]; PGLS [PMID 37664457]; PGM2 [PMID 37664457]; PGM2L1 [PMID 37664457]; PHAX [PMID 37664457]; PHF6 [PMID 37664457]; PHGDH [PMID 37664457]; PHPT1 [PMID 37664457]; PITHD1 [PMID 37664457]; PKM [PMID 37664457]; PKP2 [PMID 37664457]; PLBD2 [PMID 37664457]; PLCB3 [PMID 37664457]; PLCD1 [PMID 37664457].